EC 2.7.1.35: pyridoxal kinase (BRENDA) (part 2 of 5)
Reaction: ATP + pyridoxal = ADP + pyridoxal 5'-phosphate

Cofactors:
- ATP; Bacillus subtilis, Homo sapiens, Escherichia coli, Ovis aries [Newman 2006a, Kim 2005, Kaestner 2007, Flanagan 2006, Safo 2006, Bach 2005, Newman 2006b, Cao 2006, Musayev 2007]

Metals and ions:
- Li+, Cs+, and Rb+ show no significant activity enhancement; Homo sapiens [Musayev 2007]
- ZnCl2 and Ca2+ do not activate the enzyme; Trypanosoma brucei [Jones 2012]
- no singnificant activity with Li+, Cs+, Rb+; Homo sapiens [Musayev 2007]
- the enzyme requires a metal cofactor, very low activity with Li+, Na+, K+, Rb+ and Cs+. Cobalt gives more activity when compared to that of Zn2+, Ca2+, Cu2+ and Ni2+. Cu2+ shows the least enzyme activity. Order of metal ions with increasing effect on enzyme activity is as follows: Co2+, Zn2+, Mn2+, Mg2+, Fe2+, Ca2+, Ni2+, Cu2+; Leishmania donovani [Kumar 2018]
- the presence of 100 mM NaCl does not alter the potassium activation profile; Escherichia coli [Safo 2006]
- Ca2+; Bombyx mori [Huang 2011]
- Ca2+ (activates); Leishmania donovani [Kumar 2018]
- Ca2+ (divalent cation required, activation of the recombinant enzyme in the order of decreasing efficiency: Zn2+, Co2+, Mn2+, Mg2+, Ca2+); Homo sapiens [Lee 2000]
- Co2+; Homo sapiens, Bombyx mori, Trypanosoma brucei [McCormick 1961a, Huang 2011, Jones 2012]
- Co2+ (0.2 mM, partial activation); Saccharomyces cerevisiae [McCormick 1961a]
- Co2+ (activates); Leishmania donovani [Kumar 2018]
- Co2+ (cations activate in decreasing order of efficiency: Co2+, Mn2+, Mg2+, Zn2+, Cu2+, Ni2+, Fe2+); Homo sapiens [Chern 1975a]
- Co2+ (divalent cation required, activation of the recombinant enzyme in the order of decreasing efficiency: Zn2+, Co2+, Mn2+, Mg2+, Ca2+); Homo sapiens [Lee 2000]
- Cu2+; Homo sapiens, Trypanosoma brucei [McCormick 1961a, Jones 2012]
- Cu2+ (0.2 mM, partial activation); Meleagris gallopavo [McCormick 1961a]
- Cu2+ (activates slightly); Leishmania donovani [Kumar 2018]
- Cu2+ (cations activate in decreasing order of efficiency: Co2+, Mn2+, Mg2+, Zn2+, Cu2+, Ni2+, Fe2+); Homo sapiens [Chern 1975a]
- Fe2+; Bombyx mori, Trypanosoma brucei [Huang 2011, Jones 2012]
- Fe2+ (activates); Leishmania donovani [Kumar 2018]
- Fe2+ (cations activate in decreaseing order of efficiency: Co2+, Mn2+, Mg2+, Zn2+, Cu2+, Ni2+, Fe2+); Homo sapiens [Chern 1975a]
- K+; Homo sapiens [McCormick 1961a]
- K+ (Km: 8.9 mM. Monovalent cation required, activation in the order of decreasing efficiency: K+, Rb+, NH4+); Ovis aries [Karawya 1982]
- K+ (activates); Homo sapiens, Trypanosoma cruzi, Plasmodium vivax [Kimura 2014]
- K+ (activates in presence of optimal concentrations of Zn2+); Bos taurus [McCormick 1961a]
- K+ (activation. Affinity for ATP and pyridoxal is increased severalfold in presence of K+ compared with Na+, but the maximal activity of the Na+ form is more than double the activity of the K+ form); Homo sapiens [Musayev 2007]
- K+ (affinity to pyridoxal and ATP is increased manifold in the presence of K+ compared to Na+, 2.5fold increase of activity); Homo sapiens [Musayev 2007]
- K+ (in the absence of any potassium ion, the activity is less than 5% of the maximum activity); Escherichia coli [Safo 2006]
- K+ (most effective activator of the monovalent cations); Homo sapiens [Chern 1975a]
- K+ (most effective monovalent cation in activation. Improves both affinity for the substrates and maximal velocity. Km: 35 mM); Homo sapiens [Laine-Cessac 1997b]
- K+ (required); Homo sapiens [Solomon 1976]
- K+ (when only triethanolamine is present as the cation, K+ is an activator of the enzyme); Bombyx mori [Huang 2011]
- Li+ (poor activator which seems to modify the enzymatic mechanism from a random to an ordered sequential pattern with ATP bound before pyridoxal. Km: 37 mM); Homo sapiens [Laine-Cessac 1997b]
- Mg2+; Homo sapiens, Bacillus subtilis [McCormick 1961a, Solomon 1976, Newman 2006a]
- Mg2+ (0.2 mM, activates); Meleagris gallopavo, Rattus norvegicus [McCormick 1961a]
- Mg2+ (activates); Leishmania donovani [Kumar 2018]
- Mg2+ (active in the presence of Mg2+); Bacillus subtilis [Newman 2006b]
- Mg2+ (acts in complex with ATP); Homo sapiens [Musayev 2007]
- Mg2+ (as MgATP2-); Homo sapiens [Gandhi 2009]
- Mg2+ (best activator, optimum activity at 0.25 mM Mn2+); Trypanosoma brucei [Jones 2012]
- Mg2+ (cations activate in decreasing order of efficiency: Co2+, Mn2+, Mg2+, Zn2+, Cu2+, Ni2+, Fe2+); Homo sapiens [Chern 1975a]
- Mg2+ (divalent cation required, activation of the recombinant enzyme in the order of decreasing efficiency: Zn2+, Co2+, Mn2+, Mg2+, Ca2+); Homo sapiens [Lee 2000]
- Mg2+ (enzyme requires a divalent cation, optimal concentration is 0.416 mM); Homo sapiens [Chern 1975b]
- Mg2+ (in complex with ATP most likely preferred substrate in vivo); Escherichia coli, Homo sapiens [di Salvo 2004]
- Mg2+ (required); Escherichia coli, Homo sapiens, Plasmodium falciparum, Drosophila melanogaster [Safo 2006, Gandhi 2012, Gao 2019, Kim 2017, Mascolo 2019]
- Mg2+ (required, Mg2+ ion can be located near the bound phosphate, it is coordinated with O3 of the ADP beta-phosphate and four water molecules); Salmonella enterica subsp. enterica serovar Typhimurium [Deka 2019]
- Mg2+ (required, bindings structure analysis, overview); Leishmania donovani [Are 2020]
- Mn2+; Homo sapiens, Bombyx mori [McCormick 1961a, Huang 2011]
- Mn2+ (0.2 mM, partial activation); Meleagris gallopavo, Rattus norvegicus, Saccharomyces cerevisiae [McCormick 1961a]
- Mn2+ (activates); Leishmania donovani [Kumar 2018]
- Mn2+ (cations activate in decreasing order of efficiency: Co2+, Mn2+, Mg2+, Zn2+, Cu2+, Ni2+, Fe2+); Homo sapiens [Chern 1975a]
- Mn2+ (divalent cation required, activation of the recombinant enzyme in the order of decreasing efficiency: Zn2+, Co2+, Mn2+, Mg2+, Ca2+); Homo sapiens [Lee 2000]
- Mn2+ (optimum activity at 0.05 mM Mn2+); Trypanosoma brucei [Jones 2012]
- Na+ (6fold increase of activity); Homo sapiens [Musayev 2007]
- Na+ (activates); Homo sapiens [Kimura 2014]
- Na+ (activation. Affinity for ATP and pyridoxal is increased severalfold in presence of K+ compared with Na+, but the maximal activity of the Na+ form is more than double the activity of the K+ form); Homo sapiens [Musayev 2007]
- Na+ (increases maximal velocity and affinity for ATP, but decreases affinity for pyridoxal); Homo sapiens [Laine-Cessac 1997b]
- Ni2+; Homo sapiens, Trypanosoma brucei [McCormick 1961a, Jones 2012]
- Ni2+ (0.2 mM, partial activation); Saccharomyces cerevisiae [McCormick 1961a]
- Ni2+ (activates); Leishmania donovani [Kumar 2018]
- Ni2+ (cations activate in decreasing order of efficiency: Co2+, Mn2+, Mg2+, Zn2+, Cu2+, Ni2+, Fe2+); Homo sapiens [Chern 1975a]
- Rb+ (Km: 5.3 mM. Monovalent cation required, activation in the order of decreasing efficiency: K+, Rb+, NH4+); Ovis aries [Karawya 1982]
- Zn2+; Homo sapiens [McCormick 1961a]
- Zn2+ (0.2 mM, activates); Meleagris gallopavo, Rattus norvegicus, Saccharomyces cerevisiae [McCormick 1961a]
- Zn2+ (Zn2+ is the most effective cation for catalysis under saturating substrate concentrations); Bombyx mori [Huang 2011]
- Zn2+ (activates); Leishmania donovani [Kumar 2018]
- Zn2+ (activator at low concentrations (0.019 mM optimal concentration), most effective divalent cation for catalysis); Homo sapiens [Navarro 2013]
- Zn2+ (cations activate in decreasing order of efficiency: Co2+, Mn2+, Mg2+, Zn2+, Cu2+, Ni2+, Fe2+); Homo sapiens [Chern 1975a]
- Zn2+ (divalent cation required, activation of the recombinant enzyme in the order of decreasing efficiency: Zn2+, Co2+, Mn2+, Mg2+, Ca2+. Optimum at about 0.1 mM Zn2+); Homo sapiens [Lee 2000]
- Zn2+ (divalent cation required, optimal concentration is 0.33 mM. Zn2+ is superior to Mg2+ below the optimum concentration of Zn2+); Homo sapiens [Chern 1975b]
- Zn2+ (half-maximal activation at 0.01 mM); Saccharomyces cerevisiae [McCormick 1961a]
- Zn2+ (in complex with ATP preferred substrate in vitro); Escherichia coli, Homo sapiens [di Salvo 2004]
- Zn2+ (required); Sus scrofa, Ovis aries [Cheung 2003, Tang 2005]
- Zn2+ (the enzyme requires divalent cations for activity. At 0.08 mM the cations activate in order of decreasing efficiency: Mn2+, Zn2+, Mg2+. At 0.4 mM the cations activate in the order of decreasing efficiency: Mn2+, Zn2+, Mg2+); Ovis aries [Karawya 1982]

Activators (+):
- NAD+ (0.5 mM, activation to 125%, activity with pyridoxine); Rattus norvegicus [Takeuchi 1985]
- NH4+ (Km: 3.7 mM. Monovalent cation required, activation in the order of decreasing efficiency: K+, Rb+, NH4+); Ovis aries [Karawya 1982]
- NH4+ (slightly less effective in activation than K+); Homo sapiens [Chern 1975a]
- phosphate (optimal concentration is 80-100 mM); Homo sapiens [Chern 1975b]

Inhibitors (-):
- ATP4- and HATP3- do not affect the enzyme activity. Free Mg2+ does not inhibit enzyme activity; Homo sapiens [Navarro 2013]
- no inhibition by Tyr, Trp and 5-hydroxytryptophan; Bos taurus [Neary 1972]
- not inhibited by chloroquine; Homo sapiens, Trypanosoma cruzi [Kimura 2014]
- (2-Diethylaminoethyl)hydrazine (0.005 mM, 20% inhibition); Bos taurus [McCormick 1961b]
- (R)-roscovitine; Homo sapiens, Ovis aries [Bach 2005]
- (R)-roscovitine (binds to the pyridoxal binding site); Ovis aries [Tang 2005]
- 1,1-Bis(2-diethylaminoethyl)hydrazine (0.005 mM, 51% inhibition); Bos taurus [McCormick 1961b]
- 1,4-diaminobutane; Homo sapiens [Kerry 1986a]
- 1,4-Diaminopiperazine (0.005 mM, 59% inhibition); Bos taurus [McCormick 1961b]
- 1,6-diaminohexane; Homo sapiens [Kerry 1986a]
- 1,8-diaminooctane; Homo sapiens [Kerry 1986a]
- 1-(2-Hydrazinopropyl)piperidine (0.005 mM, 31% inhibition); Bos taurus [McCormick 1961b]
- 1-(3-Dimethylamino-2-methylpropyl)hydrazine (0.005 mM, 39% inhibition); Bos taurus [McCormick 1961b]
- 1-Aminopiperidine (0.005 mM, 58% inhibition); Bos taurus [McCormick 1961b]
- 1-Cyclohexyl-1-methylhydrazine (0.005 mM, 29% inhibition); Bos taurus [McCormick 1961b]
- 2,2'-hydrazinediethanol (0.005 mM, 47% inhibition); Bos taurus [McCormick 1961b]
- 2,6-Dimethyl-3,4-bis(hydroxymethyl)pyridine; Rattus norvegicus [McCormick 1961b]
- 2-[1-(2-Diethylaminoethyl)hydrazine]ethanol (0.005 mM, 44% inhibition); Bos taurus [McCormick 1961b]
- 2-Methyl-3-amino-4,5,6-tris(hydroxymethyl)pyridine; Rattus norvegicus [McCormick 1961b]
- 2-Methyl-3-amino-4,5-bis(hydroxymethyl)pyridine; Rattus norvegicus [McCormick 1961b]
- 2-Methyl-3-hydroxy-5,6-bis(hydroxymethyl)pyridine; Rattus norvegicus [McCormick 1961b]
- 2-Methyl-4,5-bis(hydroxymethyl)pyridine; Rattus norvegicus [McCormick 1961b]
- 3,4-dihydroxyphenylalanine; Bos taurus [Neary 1972]
- 3-hydroxyanthranilic acid (IC50: 0.12 mM); Ovis aries [Karawya 1981]
- 3-hydroxykynurenine (IC50: 0.1 mM); Ovis aries [Karawya 1981]
- 4'-deoxypyridoxine; Homo sapiens [Kaestner 2007]
- 4'-O-methylpyridoxine (i.e. ginkgotoxin. Treatment leads to temporarily reduced pyridoxal phosphate formation in vitro and possibly in vivo); Homo sapiens [Kaestner 2007]
- 4-Aminomorpholine (0.005 mM, 52% inhibition); Bos taurus [McCormick 1961b]
- 4-deoxypyridoxine; Homo sapiens, Trypanosoma brucei [Chern 1975a, Jones 2012]
- 4-deoxypyridoxine (competitive with respect to pyridoxal); Sus scrofa [Kwok 1979]
- 5-dimethylaminonaphthalene-1-sulfonyl-4-aminobutyrate (competitive with respect to pyridoxal); Sus scrofa [Kwok 1979]
- 5-hydroxytryptamine (0.5 mM, 11% inhibition of activity with pyridoxine, 81% inhibition of activity with pyridoxal); Rattus norvegicus [Takeuchi 1985]
- ADP (at high concentrations, product inhibition); Salmonella enterica subsp. enterica serovar Typhimurium [Deka 2019]
- alpha-Methylphenethylhydrazine (0.001 mM, 50% inhibition); Bos taurus [McCormick 1961b]
- alpha-Methylphenethylhydrazine (0.015 mM, 50% inhibition); Rattus norvegicus [McCormick 1961b]
- alpha-Methylphenethylhydrazone (0.001 mM, 50% inhibition); Bos taurus [McCormick 1961b]
- alpha-Methylphenethylhydrazone (0.015 mM, 50% inhibition); Rattus norvegicus [McCormick 1961b]
- aminooxyacetic acid (0.002 mM, 50% inhibition); Bos taurus [McCormick 1961b]
- AMP; Rattus norvegicus [McCormick 1961a]
- azine (0.000065 mM, 50% inhibition); Bos taurus [McCormick 1961b]
- azine (0.0004 mM, 50% inhibition); Rattus norvegicus [McCormick 1961b]
- Ca2+ (low substrate inhibition); Trypanosoma brucei [Jones 2012]
- cadaverine; Rattus norvegicus [Gaeng 1973]
- Caffeine (21% inhibition at 0.1 mM); Homo sapiens [Gandhi 2012]
- Chloroquine (about 40% inhibition at 1 mM); Plasmodium vivax [Kimura 2014]
- Cr2+; Homo sapiens [Lee 2000]
- cycloserine (0.1 mM, inhibits activity with pyridoxal, but not with pyridoxamine as substrate, 42% inhibition); Homo sapiens [Laine-Cessac 1997a]
- D-penicillamine (0.1 mM, inhibits activity with pyridoxal, but not with pyridoxamine as substrate, 20% inhibition); Homo sapiens [Laine-Cessac 1997a]
- dopamine; Bos taurus [Neary 1972]
- dopamine (0.1 mM, inhibits activity with pyridoxal, but not with pyridoxamine as substrate, 52% inhibition); Homo sapiens [Laine-Cessac 1997a]
- enprofylline (33% inhibition at 0.1 mM); Homo sapiens [Gandhi 2012]
- gamma-aminobutyric acid; Homo sapiens [Kerry 1986a]
- ginkgotoxin; Homo sapiens [Kaestner 2007]
- ginkgotoxin (i.e. 4'-O-methylpyridoxine, complete inhibition at 0.1 mM); Homo sapiens [Gandhi 2012]
- ginkgotoxin (i.e.4'-O-methylpyridoxine); Trypanosoma brucei [Jones 2012]
- histamine; Rattus norvegicus [Gaeng 1973]
- hydrazine (0.00055 mM, 50% inhibition); Bos taurus [McCormick 1961b]
- hydrazine (0.05 mM, 50% inhibition); Rattus norvegicus [McCormick 1961b]
- hydroxylamine (0.0005 mM, 50% inhibition); Bos taurus [McCormick 1961b]
- hydroxylamine (0.01 mM, 50% inhibition); Rattus norvegicus [McCormick 1961b]
- isoniazid (0.1 mM, inhibits activity with pyridoxal, but not with pyridoxamine as substrate, 81% inhibition); Homo sapiens [Laine-Cessac 1997a]
- K+ (at high concentrations); Bos taurus [McCormick 1961a]
- L-canaline (0.01 mM, 50% inhibition); Bos taurus [McCormick 1961b]
- lamotrigine (45% inhibition at 0.1 mM); Homo sapiens [Gandhi 2012]
- levodopa (0.1 mM, inhibits activity with pyridoxal, but not with pyridoxamine as substrate, 16% inhibition); Homo sapiens [Laine-Cessac 1997a]
- Li+ (at high concentrations); Bos taurus [McCormick 1961a]
- Mg2+ (excess free divalent cations inhibit the enzyme); Ovis aries [Karawya 1982]
- Mg2+ (low substrate inhibition); Trypanosoma brucei [Jones 2012]
- Mn2+ (excess free divalent cations inhibit the enzyme); Ovis aries [Karawya 1982]
- muzolimine (0.1 mM, inhibits activity with pyridoxal, but not with pyridoxamine as substrate, 27% inhibition); Homo sapiens [Laine-Cessac 1997a]
- N,N'-Bis(pyridoxyl)hydrazine (0.0005 mM, 50% inhibition); Bos taurus [McCormick 1961b]
- N-Dansyl-1,8-diaminooctane; Homo sapiens, Ovis aries [Kerry 1986a, Kwok 1986]
- Na+; Homo sapiens [McCormick 1961a, Chern 1975a]
- Na+ (at high concentrations); Bos taurus [McCormick 1961a]
- Na+ (inhibits above 50 mM); Homo sapiens [Musayev 2007]
- NADH (0.5 mM, 14% inhibition of activity with pyridoxine, 11% inhibition of activity with pyridoxal); Rattus norvegicus [Takeuchi 1985]
- norepinephrine; Bos taurus [Neary 1972]
- Octylhydrazine (0.005 mM, 53% inhibition); Bos taurus [McCormick 1961b]
- Oxime (0.0025 mM, 50% inhibition); Bos taurus [McCormick 1961b]
- Oxime (0.008 mM, 50% inhibition); Rattus norvegicus [McCormick 1961b]
- picolinate (0.5 mM, 95% inhibition of activity with pyridoxine, 97% inhibition of activity with pyridoxal); Rattus norvegicus [Takeuchi 1985]
- primaquine (competitive inhibition, about 70% inhibition at 1 mM); Trypanosoma cruzi [Kimura 2014]
- primaquine (competitive inhibition, complete inhibition at 0.75 mM); Homo sapiens [Kimura 2014]
- primaquine (competitive inhibition, complete inhibition at 1 mM); Plasmodium vivax [Kimura 2014]
- progabide (0.1 mM, inhibits using either pyridoxamine or pyridoxal as substrate); Homo sapiens [Laine-Cessac 1997a]
- putrescine; Rattus norvegicus [Gaeng 1973]
- pyridoxal; Homo sapiens, Escherichia coli [Chern 1975a, di Salvo 2015]
- pyridoxal (0.1 mM, substrate inhibition); Trypanosoma brucei [Scott 1997]
- pyridoxal (at high concentrations, substrate inhibition); Salmonella enterica subsp. enterica serovar Typhimurium [Deka 2019]
- pyridoxal (effective competitive inhibitor); Homo sapiens [Solomon 1976]
- pyridoxal (substrate inhibition); Homo sapiens [Navarro 2013]
- pyridoxal 5'-phosphate; Escherichia coli [di Salvo 2015]
- pyridoxal 5'-phosphate (at high concentrations, product inhibition); Salmonella enterica subsp. enterica serovar Typhimurium [Deka 2019]
- pyridoxal semicarbazone (0.00005 mM, 50% inhibition); Bos taurus [McCormick 1961b]
- pyridoxal-gamma-aminobutyrate; Bos taurus [Abercrombie 1980]
- pyridoxaloxime (competitive with respect to pyridoxal); Sus scrofa [Kwok 1979]
- pyridoxaloxime (strong competitive inhibitor); Ovis aries [Cho 1997]
- pyridoxamine; Homo sapiens [Chern 1975a]
- pyridoxamine (effective competitive inhibitor); Homo sapiens [Solomon 1976]
- pyridoxine (substrate inhibition above 0.2 mM); Rattus norvegicus [Takeuchi 1985]
- quinolinate (0.5 mM, 82% inhibition of activity with pyridoxine, 82% inhibition of activity with pyridoxal); Rattus norvegicus [Takeuchi 1985]
- quinolinic acid (IC50: 0.42 mM); Ovis aries [Karawya 1981]
- roscovitine; Trypanosoma brucei [Jones 2012]
- rugulactone (selectively modifies the enzyme not at the active site cysteine, but on a remote cysteine residue); Staphylococcus aureus [Nodwell 2014]
- Semicarbazine (0.0005 mM, 50% inhibition); Rattus norvegicus [McCormick 1961b]
- serotonin; Bos taurus [Neary 1972]
- serotonin (0.08 mM, 50% inhibition); Rattus norvegicus [Gaeng 1973]
- spermidine (weak); Rattus norvegicus [Gaeng 1973]
- spermine (weak); Rattus norvegicus [Gaeng 1973]
- Theobromine (22% inhibition at 0.1 mM); Homo sapiens [Gandhi 2012]
- theophylline (0.1 mM, inhibits using either pyridoxamine or pyridoxal as substrate, 86% inhibition of reaction with pyridoxal, 88% inhibition of reaction with pyridoxamine); Homo sapiens [Laine-Cessac 1997a]
- theophylline (60% inhibition at 0.1 mM); Homo sapiens [Gandhi 2012]
- Thiamphenicol (0.1 mM, inhibits activity with pyridoxal, but not with pyridoxamine as substrate, 31% inhibition); Homo sapiens [Laine-Cessac 1997a]
- tryptamine; Rattus norvegicus [Gaeng 1973]
- tryptamine (no inhibition of activity with pyridoxine, 72% inhibition of activity with pyridoxal); Rattus norvegicus [Takeuchi 1985]
- tyramine; Rattus norvegicus [Gaeng 1973]
- xanthurenate (0.5 mM, 19% inhibition of activity with pyridoxine, 18% inhibition of activity with pyridoxal); Rattus norvegicus [Takeuchi 1985]
- xanthurenic acid (IC50: 0.36 mM); Ovis aries [Karawya 1981]
- Zn2+; Homo sapiens [Navarro 2013]
- Zn2+ (ZnCl2 shows pronounced high substrate inhibition); Trypanosoma brucei [Jones 2012]
- Zn2+ (excess free divalent cations inhibit the enzyme); Ovis aries [Karawya 1982]
- Zn2+ (slight inhibition above the optimum of 0.33 mM); Homo sapiens [Chern 1975b]
- ZnATP2- (weak substrate inhibition); Homo sapiens [Navarro 2013]

Ki:
- 0.0001 mM for pyridoxal oxime (pH 7, 25°C); Ovis aries [Cho 1997]
- 0.000414 mM for 4'-O-methylpyridoxine (pH 6.2, 37°C); Homo sapiens [Kaestner 2007]
- 0.000414 mM for ginkgotoxin; Homo sapiens [Kaestner 2007]
- 0.001 mM for 4-deoxypyridoxine (pH 6.0, 37°C); Sus scrofa [Kwok 1979]
- 0.002 mM for 5-dimethylaminonaphthalene-1-sulfonyl-4-aminobutyrate (pH 8.0, 37°C); Sus scrofa [Kwok 1979]
- 0.002 mM for pyridoxaloxime (pH 6.0, 37°C); Sus scrofa [Kwok 1979]
- 0.003 mM for ginkgotoxin (in 20 mM sodium BES buffer, pH 7.2, at 37°C); Homo sapiens [Gandhi 2012]
- 0.0398 mM for Zn2+ (recombinant enzyme, apparent value, in 70 mM potassium phosphate pH 7.0, 0.15 mM ZnCl2, at 37°C); Trypanosoma brucei [Jones 2012]
- 0.05 mM for theophylline (in 20 mM sodium BES buffer, pH 7.2, at 37°C); Homo sapiens [Gandhi 2012]
- 0.056 mM for lamotrigine (in 20 mM sodium BES buffer, pH 7.2, at 37°C); Homo sapiens [Gandhi 2012]
- 0.0572 mM for primaquine (at pH 7.0 and 30°C); Homo sapiens [Kimura 2014]
- 0.0574 mM for 4'-deoxypyridoxine; Homo sapiens [Kaestner 2007]
- 0.0574 mM for 4'-deoxypyridoxine (pH 6.2, 37°C); Homo sapiens [Kaestner 2007]
- 0.06 mM for AMP; Rattus norvegicus [McCormick 1961a]
- 0.228 mM for enprofylline (in 20 mM sodium BES buffer, pH 7.2, at 37°C); Homo sapiens [Gandhi 2012]
- 1.54 mM for Mg2+ (recombinant enzyme, apparent value, in 70 mM potassium phosphate pH 7.0, 0.15 mM ZnCl2, at 37°C); Trypanosoma brucei [Jones 2012]

IC50:
- 0.037 mM for Zn2+ (at pH 6.5 and 37°C); Homo sapiens [Navarro 2013]
- 0.1 mM for 3-hydroxykynurenine (IC50: 0.1 mM); Ovis aries [Karawya 1981]
- 0.12 mM for 3-hydroxyanthranilic acid (IC50: 0.12 mM); Ovis aries [Karawya 1981]
- 0.36 mM for xanthurenic acid (IC50: 0.36 mM); Ovis aries [Karawya 1981]
- 0.42 mM for quinolinic acid (IC50: 0.42 mM); Ovis aries [Karawya 1981]

KM:
- Michaelis-Menten kinetics; Leishmania donovani [Kumar 2018]
- effect of KCl on Km-values; Ovis aries [Karawya 1982]
- steady-state kinetics; Salmonella enterica subsp. enterica serovar Typhimurium [Deka 2019]
- 0.00122 mM for pyridoxal (in the presence of K+, at pH 7.0 and 30°C); Homo sapiens [Kimura 2014]
- 0.00165 mM for pyridoxal (recombinant enzyme, apparent value, in HEPES/MgCl2 pH 7.4, 0.15 mM ZnCl2, at 37°C); Trypanosoma brucei [Jones 2012]
- 0.00172 mM for pyridoxine (pH 7.0, 37°C); Homo sapiens [Chern 1975b]
- 0.0028 mM for pyridoxal (in 70 mM potassium phosphate buffer, pH 6.2); Homo sapiens [Kaestner 2007]
- 0.00495 mM for 4'-O-methylpyridoxine (pH 6.2, 37°C); Homo sapiens [Kaestner 2007]
- 0.00495 mM for ginkgotoxin (in 70 mM potassium phosphate buffer, pH 6.2); Homo sapiens [Kaestner 2007]
- 0.0057 mM for pyridoxine; Homo sapiens [Chern 1975a]
- 0.006 mM for pyridoxamine (pH 6.5); Ovis aries [Kerry 1986b]
- 0.0062 mM for pyridoxamine; Homo sapiens [Kerry 1986a]
- 0.0091 mM for ATP (pH 7, 37°C); Trypanosoma brucei [Scott 1997]
- 0.00987 mM for pyridoxine (in 70 mM potassium phosphate buffer, pH 6.2); Homo sapiens [Kaestner 2007]
- 0.00987 mM for pyridoxine (pH 6.2, 37°C); Homo sapiens [Kaestner 2007]
- 0.01 mM for pyridoxal (in the presence of K+); Homo sapiens [Musayev 2007]
- 0.01 mM for pyridoxal (presence of 40 mM Na+, pH 7.3, 37°C); Homo sapiens [Musayev 2007]
- 0.01 mM for pyridoxamine (kinase 1 with ZnATP2- as substrate, pH 7.3, 37°C); Escherichia coli [di Salvo 2004]
- 0.012 mM for ATP (pH 6.0, 37°C); Sus scrofa [Kwok 1979]
- 0.012 mM for ATP (pH 7, 37°C); Homo sapiens [Lee 2000]
- 0.015 mM for pyridoxine (with ZnATP2- as substrate, pH 7.3, 37°C); Homo sapiens [di Salvo 2004]
- 0.0153 mM for pyridoxal (in the presence of K+, at pH 7.0 and 30°C); Plasmodium vivax [Kimura 2014]
- 0.016 mM for pyridoxine; Homo sapiens [Kerry 1986a]
- 0.017 mM for pyridoxine (pH 6.0, 37°C); Sus scrofa [Kwok 1979]
- 0.02 mM for ATP (in the presence of Zn2+, at pH 6.5 and 37°C); Homo sapiens [Navarro 2013]
- 0.02 mM for ATP (pH 6.5); Ovis aries [Kwok 1986]
- 0.02 mM for pyridoxine (with MgATP2- as substrate, pH 7.3, 37°C); Homo sapiens [di Salvo 2004]
- 0.0216 mM for 4'-deoxypyridoxine (in 70 mM potassium phosphate buffer, pH 6.2); Homo sapiens [Kaestner 2007]
- 0.0216 mM for 4'-deoxypyridoxine (pH 6.2, 37°C); Homo sapiens [Kaestner 2007]
- 0.0216 mM for pyridoxal (in the presence of K+, at pH 7.0 and 30°C); Trypanosoma cruzi [Kimura 2014]
- 0.022 mM for pyridoxal (pH 7, 37°C); Trypanosoma brucei [Scott 1997]
- 0.024 mM for pyridoxal (wild-type protein); Homo sapiens [Gandhi 2009]
- 0.025 mM for ATP (in the presence of K+, and in complex with Mg2+); Homo sapiens [Musayev 2007]
- 0.025 mM for ATP (presence of 40 mM Na+, pH 7.3, 37°C); Homo sapiens [Musayev 2007]
- 0.025 mM for pyridoxal (pH 6, 37°C); Sus scrofa [Kwok 1979]
- 0.025 mM for pyridoxine (kinase 1 with MgATP2- as substrate, pH 7.3, 37°C); Escherichia coli [di Salvo 2004]
- 0.026 mM for pyridoxine (pH 6.5); Ovis aries [Kerry 1986b]
- 0.0297 mM for ginkgotoxin (recombinant enzyme, pH 7.5, 37°C); Leishmania donovani [Are 2020]
- 0.03 mM for pyridoxal (with MgATP2- as substrate, pH 7.3, 37°C); Homo sapiens [di Salvo 2004]
- 0.03 mM for pyridoxamine (kinase 1 with MgATP2- as substrate, pH 7.3, 37°C); Escherichia coli [di Salvo 2004]
- 0.033 mM for pyridoxal; Homo sapiens [Kerry 1986a]
- 0.035 mM for pyridoxamine (with MgATP2- as substrate, pH 7.3, 37°C); Homo sapiens [di Salvo 2004]
- 0.037 mM for pyridoxal (mutant enzyme C124A, at pH 7.4 and 37°C); Pseudomonas aeruginosa [Kim 2016]
- 0.038 mM for pyridoxal (pH 7, 37°C, recombinant enzyme); Trypanosoma brucei [Scott 1997]
- 0.038 mM for pyridoxal (recombinant enzyme, apparent value, in 70 mM potassium phosphate pH 7.0, 0.15 mM ZnCl2, at 37°C); Trypanosoma brucei [Jones 2012]
- 0.04 mM for pyridoxal (pH 6.5); Ovis aries [Kwok 1986, Kerry 1986b]
- 0.044 mM for pyridoxal (pH 6.6, 37°C); Salmonella enterica subsp. enterica serovar Typhimurium [Deka 2019]
- 0.0441 mM for pyridoxal (in 70 mM potassium phosphate (pH 5.5), 0.5 mM ZnCl2, at 37°C); Bombyx mori [Huang 2011]
- 0.0466 mM for ginkgotoxin (recombinant enzyme, apparent value, in HEPES/MgCl2 pH 7.4, 0.15 mM ZnCl2, at 37°C); Trypanosoma brucei [Jones 2012]
- 0.047 mM for pyridoxal (pH 8, 37°C); Bacillus subtilis [Park 2004]
- 0.048 mM for pyridoxine (recombinant enzyme, apparent value, in HEPES/MgCl2 pH 7.4, 0.15 mM ZnCl2, at 37°C); Trypanosoma brucei [Jones 2012]
- 0.053 mM for pyridoxal (wild type enzyme, at pH 7.4 and 37°C); Pseudomonas aeruginosa [Kim 2016]
- 0.0579 mM for ATP (in 70 mM potassium phosphate (pH 5.5), 0.5 mM ZnCl2, at 37°C); Bombyx mori [Huang 2011]
- 0.058 mM for pyridoxal (D235N mutant protein); Homo sapiens [Gandhi 2009]
- 0.0587 mM for pyridoxal (pH 6.2, 37°C); Homo sapiens [Kaestner 2007]
- 0.0594 mM for pyridoxamine (recombinant enzyme, apparent value, in HEPES/MgCl2 pH 7.4, 0.15 mM ZnCl2, at 37°C); Trypanosoma brucei [Jones 2012]
- 0.06 mM for ATP (ATP in form of ZnATP2-); Ovis aries [Karawya 1982]
- 0.06 mM for ATP (pH 5.8, 37°C); Ovis aries [Karawya 1982]
- 0.06 mM for pyridoxamine (pH 8.5, 37°C); Salmonella enterica subsp. enterica serovar Typhimurium [Deka 2019]
- 0.06 mM for pyridoxine (pH 5.8, 37°C, with MnATP2- as the second substrate); Ovis aries [Karawya 1982]
- 0.07 mM for ATP (ATP in form of ZnATP2-); Escherichia coli [di Salvo 2004]
- 0.07 mM for ATP (kinase 1 with pyridoxal as substrate, pH 7.3, 37°C); Escherichia coli [di Salvo 2004]
- 0.07 mM for pyridoxal (pH 6.5, 30°C); Plasmodium falciparum [Wrenger 2005]
- 0.0739 mM for pyridoxal (in the presence of Na+, at pH 7.0 and 30°C); Homo sapiens [Kimura 2014]
- 0.075 mM for pyridoxal (in the presence of Na+); Homo sapiens [Musayev 2007]
- 0.075 mM for pyridoxal (presence of 40 mM Na+, pH 7.3, 37°C); Homo sapiens [Musayev 2007]
- 0.078 mM for ATP (mutant enzyme C124A, at pH 7.4 and 37°C); Pseudomonas aeruginosa [Kim 2016]
- 0.082 mM for ATP (pH 6.5, 30°C); Plasmodium falciparum [Wrenger 2005]
- 0.0909 mM for pyridoxal (recombinant enzyme, pH 7.5, 37°C); Leishmania donovani [Are 2020]
- 0.097 mM for pyridoxal (pH 7, 37°C); Homo sapiens [Lee 2000]
- 0.1 mM for ATP (with pyridoxal, pH 6.6, 37°C); Salmonella enterica subsp. enterica serovar Typhimurium [Deka 2019]
- 0.1 mM for pyridoxal (kinase 1 with MgATP2- as substrate, pH 7.3, 37°C); Escherichia coli [di Salvo 2004]
- 0.101 mM for ATP (ATP in form of MgATP2-); Ovis aries [Karawya 1982]
- 0.101 mM for ATP (pH 5.8, 37°C); Ovis aries [Karawya 1982]

References:
[Takeuchi 1985] Takeuchi, F.; Tsubouchi, R.; Shibata, Y. Effect of tryptophan metabolites on the activities of rat liver pyridoxal kinase and pyridoxamine 5-phosphate oxidase in vitro (1985), Biochem. J., 227, 537-544.
[McCormick 1961a] McCormick, D.B.; Gregory, M.E.; Snell, E.E. Pyridoxal phosphokinases. I. Assay, distribution, purification, and properties (1961), J. Biol. Chem., 236, 2076-2084.
[McCormick 1961b] McCormick, D.B.; Snell, E.E. Pyridoxal phosphokinase. II. Effects of inhibitors (1961), J. Biol. Chem., 236, 2085-2088.
[Kerry 1986a] Kerry, J.A.; Kwok, F. Purification and characterization of pyridoxal kinase from human erythrocytes (1986), Prep. Biochem., 16, 199-216.
[Solomon 1976] Solomon, L.R.; Hillman, R.S. Pyridoxine kinase activity in human erythrocytes and leukocytes: assay and properties (1976), Biochem. Med., 16, 223-233.
[Chern 1975a] Chern, C.J.; Beutler, E. Purification and characterization of human erythrocyte pyridoxine kinase (1975), Clin. Chim. Acta, 61, 353-365.
[Gaeng 1973] Gaeng, V.; von Collins, E.N. Inhibition of pyridoxal kinase from rat liver in vitro by aromatic and aliphatic amines (1973), Int. J. Vitam. Nutr. Res., 43, 318-323.
[Abercrombie 1980] Abercrombie, D.M.; Martin, D.L. Inhibition of pyridoxal kinase by the pyridoxal-gamma-aminobutyrate imine (1980), J. Biol. Chem., 255, 79-84.
[Karawya 1981] Karawya, E.; Mostafa, M.H.; Osman, N. The kinetic mechanism of inhibition of liver pyridoxal kinase with tryptophan metabolites (1981), Biochim. Biophys. Acta, 657, 153-158.
[Kwok 1986] Kwok, F.; Kerry, J.A.; Churchich, J.E. Sheep brain pyridoxal kinase: fluorescence spectroscopy of the dimeric enzyme (1986), Biochim. Biophys. Acta, 874, 167-173.
[Neary 1972] Neary, J.T.; Meneely, R.L.; Grever, M.R.; Diven, W.F. The interactions between biogenic amines and pyridoxal, pyridoxal phosphate, and pyridoxal kinase (1972), Arch. Biochem. Biophys., 151, 42-47.
[Chern 1975b] Chern, C.J.; Beutler, E. Assay for human erythrocyte pyridoxine kinase (1975), Anal. Biochem., 67, 97-109.
[Kerry 1986b] Kerry, J.A.; Rohde, M.; Kwok, F. Brain pyridoxal kinase. Purification and characterization (1986), Eur. J. Biochem., 158, 581-585.
[Kwok 1979] Kwok, F.; Churchich, J.E. Brain pyridoxal kinase. Purification, substrate specificities, and sensitized photodestruction of an essential histidine (1979), J. Biol. Chem., 254, 6489-6495.
[Karawya 1982] Karawya, E.; Fonda, M.L. Physical and kinetic properties of sheep liver pyridoxine kinase (1982), Arch. Biochem. Biophys., 216, 170-177.
[Laine-Cessac 1997a] Laine-Cessac, P.; Cailleux, A.; Allain, P. Mechanisms of the inhibition of human erythrocyte pyridoxal kinase by drugs (1997), Biochem. Pharmacol., 54, 863-870.
[Lee 2000] Lee, H.S.; Moon, B.J.; Choi, S.Y.; Kwon, O.S. Human pyridoxal kinase: overexpression and properties of the recombinant enzyme (2000), Mol. Cells, 10, 452-459.
[Scott 1997] Scott, T.C.; Phillips, M.A. Characterization of Trypanosoma brucei pyridoxal kinase: purification, gene isolation and expression in Escherichia coli (1997), Mol. Biochem. Parasitol., 88, 1-11.
[Cho 1997] Cho, J.J.; Kim, S.K.; Kim, Y.T. Catalytic and structural properties of pyridoxal kinase (1997), J. Biochem. Mol. Biol., 30, 125-131.
[Laine-Cessac 1997b] Laine-Cessac, P.; Allain, P. Kinetic studies of the effects of K+, Na+, and Li+ on the catalytic activity of human erythrocyte pyridoxal kinase (1997), Enzyme Protein, 49, 291-304.
[Park 2004] Park, J.H.; Burns, K.; Kinsland, C.; Begley, T.P. Characterization of two kinases involved in thiamine pyrophosphate and pyridoxal phosphate biosynthesis in Bacillus subtilis: 4-amino-5-hydroxymethyl-2methylpyrimidine kinase and pyridoxal kinase (2004), J. Bacteriol., 186, 1571-1573.
[Cheung 2003] Cheung, P.Y.; Fong, C.C.; Ng, K.T.; Lam, W.C.; Leung, Y.C.; Tsang, C.W.; Yang, M.; Wong, M.S. Interaction between pyridoxal kinase and pyridoxal-5-phosphate-dependent enzymes (2003), J. Biochem., 134, 731-738.
[Tang 2005] Tang, L.; Li, M.H.; Cao, P.; Wang, F.; Chang, W.R.; Bach, S.; Reinhardt, J.; Ferandin, Y.; Galons, H.; Wan, Y.; Gray, N.; Meijer, L.; Jiang, T.; Liang, D.C. Crystal structure of pyridoxal kinase in complex with roscovitine and derivatives (2005), J. Biol. Chem., 280, 31220-31229.
[Wrenger 2005] Wrenger, C.; Eschbach, M.L.; Muller, I.B.; Warnecke, D.; Walter, R.D. Analysis of the vitamin B6 biosynthesis pathway in the human malaria parasite Plasmodium falciparum (2005), J. Biol. Chem., 280, 5242-5248.
[di Salvo 2004] di Salvo, M.L.; Hunt, S.; Schirch, V. Expression, purification, and kinetic constants for human and Escherichia coli pyridoxal kinases (2004), Protein Expr. Purif., 36, 300-306.
[Newman 2006a] Newman, J.A.; Das, S.K.; Sedelnikova, S.E.; Rice, D.W. Cloning, purification and preliminary crystallographic analysis of a putative pyridoxal kinase from Bacillus subtilis (2006), Acta Crystallogr. Sect. F, F62, 1006-1009.
[Kim 2005] Kim, D.W.; Kim, C.K.; Choi, S.H.; Choi, H.S.; Kim, S.Y.; An, J.J.; Lee, S.R.; Lee, S.H.; Kwon, O.S.; Kang, T.C.; Won, M.H.; Cho, Y.J.; Cho, S.W.; Kang, J.H.; Kim, T.Y.; Lee, K.S.; Park, J.; Eum, W.S.; Choi, S.Y. Tat-mediated protein transduction of human brain pyridoxal kinase into PC12 cells (2005), Biochimie, 87, 481-487.
[Kaestner 2007] Kaestner, U.; Hallmen, C.; Wiese, M.; Leistner, E.; Drewke, C. The human pyridoxal kinase, a plausible target for ginkgotoxin from Ginkgo biloba (2007), FEBS J., 274, 1036-1045.
[Flanagan 2006] Flanagan, J.M.; Beutler, E. The genetic basis of human erythrocyte pyridoxal kinase activity variation (2006), Haematologica, 91, 801-804.
[Safo 2006] Safo, M.K.; Musayev, F.N.; di Salvo, M.L.; Hunt, S.; Claude, J.B.; Schirch, V. Crystal structure of pyridoxal kinase from the Escherichia coli pdxK gene: implications for the classification of pyridoxal kinases (2006), J. Bacteriol., 188, 4542-4552.
[Bach 2005] Bach, S.; Knockaert, M.; Reinhardt, J.; Lozach, O.; Schmitt, S.; Baratte, B.; Koken, M.; Coburn, S.P.; Tang, L.; Jiang, T.; Liang, D.C.; Galons, H.; Dierick, J.F.; Pinna, L.A.; Meggio, F.; Totzke, F.; Schaechtele, C.; Lerman, A.S.; Carnero, A.; Wan, Y.; Gray, N.; Meijer, L. Roscovitine targets, protein kinases and pyridoxal kinase (2005), J. Biol. Chem., 280, 31208-31219.
[Newman 2006b] Newman, J.A.; Das, S.K.; Sedelnikova, S.E.; Rice, D.W. The crystal structure of an ADP complex of Bacillus subtilis pyridoxal kinase provides evidence for the parallel emergence of enzyme activity during evolution (2006), J. Mol. Biol., 363, 520-530.
[Cao 2006] Cao, P.; Gong, Y.; Tang, L.; Leung, Y.C.; Jiang, T. Crystal structure of human pyridoxal kinase (2006), J. Struct. Biol., 154, 327-332.
[Musayev 2007] Musayev, F.N.; Di Salvo, M.L.; Ko, T.P.; Gandhi, A.K.; Goswami, A.; Schirch, V.; Safo, M.K. Crystal Structure of human pyridoxal kinase: Structural basis of M+ and M2+ activation (2007), Protein Sci., 16, 2184-2194.
[Gandhi 2009] Gandhi, A.K.; Ghatge, M.S.; Musayev, F.N.; Sease, A.; Aboagye, S.O.; di Salvo, M.L.; Schirch, V.; Safo, M.K. Kinetic and structural studies of the role of the active site residue Asp235 of human pyridoxal kinase (2009), Biochem. Biophys. Res. Commun., 381, 12-15.
[Huang 2011] Huang, S.; Ma, W.; Zhang, P.; Zhang, J.; Xie, Y.; Huang, L. Recombinant expression, purification and characterization of Bombyx mori (Lepidoptera: Bombycidae) pyridoxal kinase (2011), Eur. J. Entomol., 108, 25-34.
[Jones 2012] Jones, D.C.; Alphey, M.S.; Wyllie, S.; Fairlamb, A.H. Chemical, genetic and structural assessment of pyridoxal kinase as a drug target in the African trypanosome (2012), Mol. Microbiol., 86, 51-64.
[Gandhi 2012] Gandhi, A.K.; Desai, J.V.; Ghatge, M.S.; di Salvo, M.L.; Di Biase, S.; Danso-Danquah, R.; Musayev, F.N.; Contestabile, R.; Schirch, V.; Safo, M.K. Crystal structures of human pyridoxal kinase in complex with the neurotoxins, ginkgotoxin and theophylline: insights into pyridoxal kinase inhibition (2012), PLoS ONE, 7, e40954.
[Kim 2016] Kim, M.I.; Hong, M. Crystal structure and catalytic mechanism of pyridoxal kinase from Pseudomonas aeruginosa (2016), Biochem. Biophys. Res. Commun., 478, 300-306.
[di Salvo 2015] di Salvo, M.L.; Nogues, I.; Parroni, A.; Tramonti, A.; Milano, T.; Pascarella, S.; Contestabile, R. On the mechanism of Escherichia coli pyridoxal kinase inhibition by pyridoxal and pyridoxal 5-phosphate (2015), Biochim. Biophys. Acta, 1854, 1160-1166.
[Navarro 2013] Navarro, F.; Ramirez-Sarmiento, C.A.; Guixe, V. Catalytic and regulatory roles of species involved in metal-nucleotide equilibriums in human pyridoxal kinase (2013), Biometals, 26, 805-812.
[Kimura 2014] Kimura, T.; Shirakawa, R.; Yaoita, N.; Hayashi, T.; Nagano, K.; Horiuchi, H. The antimalarial drugs chloroquine and primaquine inhibit pyridoxal kinase, an essential enzyme for vitamin B6 production (2014), FEBS Lett., 588, 3673-3676.
[Nodwell 2014] Nodwell, M.B.; Koch, M.F.; Alte, F.; Schneider, S.; Sieber, S.A. A subfamily of bacterial ribokinases utilizes a hemithioacetal for pyridoxal phosphate salvage (2014), J. Am. Chem. Soc., 136, 4992-4999.
[Gao 2019] Gao, K.; Wang, W.; Kronenberger, T.; Wrenger, C.; Groves, M. The crystal structure of the Plasmodium falciparum PdxK provides an experimental model for pro-drug activation (2019), Crystals, 9, 534 .
[Kim 2017] Kim, J.H.; Kim, J.; Kim, H.J.; Sathiyanarayanan, G.; Bhatia, S.K.; Song, H.S.; Choi, Y.K.; Kim, Y.G.; Park, K.; Yang, Y.H. Biotransformation of pyridoxal 5-phosphate from pyridoxal by pyridoxal kinase (pdxY) to support cadaverine production in Escherichia coli (2017), Enzyme Microb. Technol., 104, 9-15 .
[Deka 2019] Deka, G.; Kalyani, J.N.; Jahangir, F.B.; Sabharwal, P.; Savithri, H.S.; Murthy, M.R.N. Structural and functional studies on Salmonella typhimurium pyridoxal kinase the first structural evidence for the formation of Schiff base with the substrate (2019), FEBS J., 286, 3684-3700 .
[Kumar 2018] Kumar, V.; Sharma, M.; Rakesh, B.R.; Malik, C.K.; Neelagiri, S.; Neerupudi, K.B.; Garg, P.; Singh, S. Pyridoxal kinase a vitamin B6 salvage pathway enzyme from Leishmania donovani (2018), Int. J. Biol. Macromol., 119, 320-334 .
[Are 2020] Are, S.; Gatreddi, S.; Jakkula, P.; Qureshi, I.A. Structural attributes and substrate specificity of pyridoxal kinase from Leishmania donovani (2020), Int. J. Biol. Macromol., 152, 812-827 .
[Mascolo 2019] Mascolo, E.; Barile, A.; Mecarelli, L.S.; Amoroso, N.; Merigliano, C.; Massimi, A.; Saggio, I.; Hansen, T.; Tramonti, A.; Di Salvo, M.L.; Barbetti, F.; Contestabile, R.; Verni, F. The expression of four pyridoxal kinase (PDXK) human variants in Drosophila impacts on genome integrity (2019), Sci. Rep., 9, 14188 .